Plasmodium infection-induced pulmonary cDC2 accumulation
Plasmodium yoelii infection induces lung injury by modulating type 2 conventional dendritic cells autophagy via the STAT3-IRF4 signaling. Cansheng Hong, et al. Cell Death Dis. 2026 Dec;17(1). PMC13181017, F10

Plasmodium infection inhibited lung cDC2 autophagy through the TLR3/7-STAT3-IRF4 signaling pathway, resulting in pathological damage and compromised parasite clearance within mouse lungs. Elevated IL-12 secreted by cDC2 promoted Th1 differentiation, which induced detrimental pulmonary inflammation. Targeting STAT3 or IRF4 restored cDC2 autophagy, crippled their abnormal expansion, and mitigated Th1 cell-mediated inflammation, thereby attenuating lung damage

Text mining of the figure suggests these Homo sapiens genes: TLR3, STAT3, TNF
